EC 2.6.1.21: D-amino-acid transaminase (BRENDA) (part 2 of 2)
Reaction: D-alanine + 2-oxoglutarate = pyruvate + D-glutamate

Du, Y.; Dong, W.; Jiang, J.; Chen, Q.; Feng, J.; Wu, Q.; Zhu, D. [Expression and characterization of a novel ?-transaminase from Burkholderia phytofirmans PsJN]. (2016), Sheng Wu Gong Cheng Xue Bao, 32, 912-926.
Organisms: Paraburkholderia phytofirmans, Paraburkholderia phytofirmans PsJN
Substrates and products: beta-phenylalanine + pyruvate -> 3-oxo-3-phenylpropionic acid + D-alanine [Paraburkholderia phytofirmans, Paraburkholderia phytofirmans PsJN]; enzyme is specific for beta-phenylalanine and its derivatives as the amino donor. It catalyzes the resolution of racemic beta-phenylalanine and its derivatives, the products (R)-amino acids are obtained with about 50% conversions and 99% ee [Paraburkholderia phytofirmans, Paraburkholderia phytofirmans PsJN]
pH optimum: 8-8.5 [Paraburkholderia phytofirmans]
Temperature optimum: 40 °C [Paraburkholderia phytofirmans]
Cloning: expression in Escherichia coli [Paraburkholderia phytofirmans]

Mortuza, R.; Aung, H.L.; Taiaroa, G.; Opel-Reading, H.K.; Kleffmann, T.; Cook, G.M.; Krause, K.L. Overexpression of a newly identified D-amino acid transaminase in Mycobacterium smegmatis complements glutamate racemase deletion (2018), Mol. Microbiol., 107, 198-213 .
Organisms: Mycolicibacterium smegmatis, Mycolicibacterium smegmatis mc2155
Protein: MSMEG_5795 (A0R4D5) [Mycolicibacterium smegmatis, Mycolicibacterium smegmatis mc2155]
Substrates and products: D-alanine + 2-oxoglutarate <=> pyruvate + D-glutamate [Mycolicibacterium smegmatis, Mycolicibacterium smegmatis mc2155]
Cofactors: pyridoxal 5'-phosphate [Mycolicibacterium smegmatis]
KM: 10.2 mM for D-alanine (at pH 8.1 and 30°C) [Mycolicibacterium smegmatis]
Purification: His-Trap column chromatography and Superdex 75 gel filtration [Mycolicibacterium smegmatis]
Names used: D-AAT [Mycolicibacterium smegmatis]; D-amino acid transaminase [Mycolicibacterium smegmatis]; MSMEG_5795 (locus name) [Mycolicibacterium smegmatis]

Voss, M.; Xiang, C.; Esque, J.; Nobili, A.; Menke, M.J.; Andre, I.; Hoehne, M.; Bornscheuer, U.T. Creation of (R)-amine transaminase activity within an alpha-amino acid transaminase scaffold (2020), ACS Chem. Biol., 15, 416-424 .
Organisms: Bacillus sp. (in: Bacteria), Bacillus sp. (in: Bacteria) YM-1
Protein: dat (P19938) [Bacillus sp. (in: Bacteria), Bacillus sp. (in: Bacteria) YM-1]
Substrates and products: D-glutamate + pyruvate <=> 2-oxoglutarate + D-alanine [Bacillus sp. (in: Bacteria), Bacillus sp. (in: Bacteria) YM-1]
Cofactors: pyridoxal 5'-phosphate [Bacillus sp. (in: Bacteria)]
Specific activity: 0.009 µmol/min/mg (pH 9.0, 30°C, substrate D-glutamate, recombinant enzyme mutant M2-6) [Bacillus sp. (in: Bacteria)]; 0.017 µmol/min/mg (pH 9.0, 30°C, substrate D-glutamate, recombinant enzyme mutant M2-5) [Bacillus sp. (in: Bacteria)]; 0.208 µmol/min/mg (pH 9.0, 30°C, substrate D-glutamate, recombinant enzyme mutant Y31F) [Bacillus sp. (in: Bacteria)]; 0.21 µmol/min/mg (pH 9.0, 30°C, substrate D-glutamate, recombinant enzyme mutant M2-3) [Bacillus sp. (in: Bacteria)]; 0.61 µmol/min/mg (pH 9.0, 30°C, substrate D-glutamate, recombinant wild-type enzyme) [Bacillus sp. (in: Bacteria)]
Variants: H86F (site-directed mutagenesis, the mutant shows no activity with (R)-PEA and no wild-type DATA activity) [Bacillus sp. (in: Bacteria)]; creation of an (R)-amine transaminase activity within an alpha-amino acid transaminase scaffold via one to six amino acid substitutions in the enzyme's active site. The final sextuple variant M2-6 shows almost complete depletion of the native DATA activity but high activity toward (R)-phenylethylamine ((R)-PEA) and has a specific activity of 326 milliunits/mg in the conversion of (R)-PEA and pyruvate to acetophenone and D-alanine. The crystal structure of the D-amino acid aminotransferase (DATA, UniProt ID P19938, EC 2.6.1.21) from Bacillus sp. strain YM-1 (PDB entry 3DAA) is used as a scaffold for the computational enzyme redesign. Molecular dynamics simulations and molecular mechanics Poisson-Boltzmann surface area (MM/PBSA) calculations [Bacillus sp. (in: Bacteria)]; S180A (site-directed mutagenesis, the mutant shows no activity with (R)-PEA and no wild-type DATA activity) [Bacillus sp. (in: Bacteria)]; Y31F (site-directed mutagenesis, the mutant shows low activity with (R)-PEA and good wild-type DATA activity) [Bacillus sp. (in: Bacteria)]; Y31F/H86F (site-directed mutagenesis, variant M2 exhibited some (R)-PEA acceptance when PMP formation after incubating the purified variant with (R)-PEA is assayed, which indicates a completed first half-reaction. Lack of activity in the acetophenone assay and with wild-type substrate) [Bacillus sp. (in: Bacteria)]; Y31F/H86F/S180A/T242I (site-directed mutagenesis, variant M2-4 shows significant activity toward (R)-PEA, and retains no native DATA activity) [Bacillus sp. (in: Bacteria)]; Y31F/H86F/Y88F (site-directed mutagenesis, variant M2-3 shows significant activity toward (R)-PEA and retains 34% of the native DATA activity) [Bacillus sp. (in: Bacteria)]; Y31F/H86F/Y88F/H100L/S180A/T242I (site-directed mutagenesis, variant M2-6 shows almost complete depletion of the native DATA activity but high activity toward (R)-phenylethylamine ((R)-PEA) and has a specific activity of 326 milliunits/mg in the conversion of (R)-PEA and pyruvate to acetophenone and D-alanine) [Bacillus sp. (in: Bacteria)]; Y31F/H86F/Y88F/S180A/T242I (site-directed mutagenesis, variant M2-5 shows significant activity toward (R)-PEA and partially retains native DATA activity) [Bacillus sp. (in: Bacteria)]; Y88E (site-directed mutagenesis, the mutant shows no activity with (R)-PEA and no wild-type DATA activity) [Bacillus sp. (in: Bacteria)]; Y88F (site-directed mutagenesis, the mutant shows low activity with (R)-PEA and no wild-type DATA activity) [Bacillus sp. (in: Bacteria)]
pH optimum: 9 (assay at) [Bacillus sp. (in: Bacteria)]
Temperature optimum: 30 °C (assay at) [Bacillus sp. (in: Bacteria)]
Cloning: recombinant expression of C-terminally His-tagged wild-type DATA enzyme and mutant enzymes in Escherichia coli strain BL21(DE3) [Bacillus sp. (in: Bacteria)]
Purification: recombinant C-terminally His-tagged wild-type DATA enzyme and mutant enzymes from Escherichia coli strain BL21(DE3) by immobilized metal affinity chromatography and desalting gel filtration [Bacillus sp. (in: Bacteria)]
Names used: D-amino acid aminotransferase [Bacillus sp. (in: Bacteria)]; DAT [Bacillus sp. (in: Bacteria)]; DatA [Bacillus sp. (in: Bacteria)]

Yu, Y.; Yang, J.; Zheng, L.; Sheng, Q.; Li, C.; Wang, M.; Zhang, X.; McMinn, A.; Zhang, Y.; Song, X.; Chen, X. Diversity of D-amino acid utilizing bacteria from Kongsfjorden, Arctic, and the metabolic pathways for seven D-amino acids (2020), Front. Microbiol., 10, 2983 .
Organisms: Halomonas titanicae, Halomonas titanicae SM1922
Protein: A0A558JDR6 [Halomonas titanicae, Halomonas titanicae SM1922]
Natural substrates and products: D-alanine + 2-oxoglutarate <=> pyruvate + D-glutamate [Halomonas titanicae, Halomonas titanicae SM1922]; D-aspartate + 2-oxoglutarate <=> 2-oxosuccinate + D-glutamate [Halomonas titanicae, Halomonas titanicae SM1922]; D-leucine + 2-oxoglutarate <=> 4-methyl-2-oxopentanoate + D-glutamate [Halomonas titanicae]; D-methionine + 2-oxoglutarate <=> 4-methylsulfanyl-2-oxobutanoate + D-glutamate [Halomonas titanicae, Halomonas titanicae SM1922]; D-phenylalanine + 2-oxoglutarate <=> phenylpyruvate + D-glutamate [Halomonas titanicae]; D-serine + 2-oxoglutarate <=> 3-hydroxy-2-oxopropanoate + D-glutamate [Halomonas titanicae]; D-threonine + 2-oxoglutarate <=> 2-oxobutanoate + D-glutamate [Halomonas titanicae]; D-tyrosine + 2-oxoglutarate <=> 3-(4-hydroxyphenyl)-2-oxopropanoate + D-glutamate [Halomonas titanicae]; in vivo substrate specificity of strain SM1922 [Halomonas titanicae, Halomonas titanicae SM1922]
Substrates and products: D-leucine + 2-oxoglutarate <=> 4-methyl-2-oxopentanoate + D-glutamate (high activity) [Halomonas titanicae]; D-methionine + 2-oxoglutarate <=> 4-methylsulfanyl-2-oxobutanoate + D-glutamate (low activity) [Halomonas titanicae, Halomonas titanicae SM1922]; D-serine + 2-oxoglutarate <=> 3-hydroxy-2-oxopropanoate + D-glutamate (best substrate) [Halomonas titanicae]; D-tyrosine + 2-oxoglutarate <=> 3-(4-hydroxyphenyl)-2-oxopropanoate + D-glutamate (low activity) [Halomonas titanicae]
Cofactors: pyridoxal 5'-phosphate (PLP) [Halomonas titanicae]
Function: evolution (diversity of D-amino acid utilizing bacteria from Kongsfjorden, Arctic, and the metabolic pathways for seven D-amino acids, analysis of key genes predicted to be involved in D-amino acid catabolism in the bacterial strains, detailed overview) [Halomonas titanicae]; metabolism (the enzyme is involved int he D-Ala and D-Asp metabolism in strain SM1922 of the arctic ocean bacterium. Pathways for D-Leu, D-Met, D-Phe, D-Thr, D-Tyr, D-Ser, and D-Asp metabolism in the isolated marine bacteria, overview) [Halomonas titanicae]
Source tissue: relative transcriptional levels of gene FQP89_15030 (FAD-binding oxidoreductase), FQP89_01690 (DAA dehydrogenase 3 small subunit), FQP89_11185 (FAD-binding oxidoreductase) and FQP89_01185 (D-amino-acid transaminase) in strain SM1922 cultured with D-Asp (A), D-Leu (B), and D-Thr (C) as a sole nitrogen source, respectively, overview. Quantitative RT-PCR genes expression analysis [Halomonas titanicae]
Cloning: gene FQP89_01185, DNA and amino acid sequence determination and analysis, sequence comparisons and phylogenetic tree, quantitative RT-PCR enzyme expression analysis, recombinant expression in Escherichia coli strain BL21(DE3) [Halomonas titanicae]
Names used: D-alanine:2-oxoglutarate aminotransferase (UniProt) [Halomonas titanicae]; DAA aminotransferase [Halomonas titanicae]; DAA transaminase [Halomonas titanicae]; FQP89_01185 (locus name) [Halomonas titanicae]; TRA-01185 [Halomonas titanicae]

Suarez, J.; Hener, C.; Lehnhardt, V.A.; Hummel, S.; Stahl, M.; Kolukisaoglu, U.e. AtDAT1 is a key enzyme of D-amino acid stimulated ethylene production in Arabidopsis thaliana (2019), Front. Plant Sci., 10, 1609 .
Organisms: Arabidopsis thaliana, Arabidopsis thaliana Col-0
Protein: DAAT (Q8L493) (and mutant accession Landsberg erecta) [Arabidopsis thaliana, Arabidopsis thaliana Col-0]
Natural substrates and products: D-alanine + 2-oxoglutarate <=> pyruvate + D-glutamate [Arabidopsis thaliana, Arabidopsis thaliana Col-0]
Substrates and products: D-alanine + pyruvate <=> pyruvate + D-alanine [Arabidopsis thaliana]; D-arginine + pyruvate -> ? + D-alanine (low activity) [Arabidopsis thaliana]; D-asparagine + pyruvate -> 2-oxosuccinamate + D-alanine (low activity) [Arabidopsis thaliana, Arabidopsis thaliana Col-0]; D-aspartate + pyruvate -> 2-oxosuccinate + D-alanine (low activity) [Arabidopsis thaliana, Arabidopsis thaliana Col-0]; D-glutamate + pyruvate -> 2-oxoglutarate + D-alanine (high activity) [Arabidopsis thaliana, Arabidopsis thaliana Col-0]; D-histidine + pyruvate -> 3-(1H-imidazol-4-yl)-2-oxopropanoate + D-alanine (low activity) [Arabidopsis thaliana]; D-leucine + pyruvate -> 4-methyl-2-oxopentanoate + D-alanine (low activity) [Arabidopsis thaliana]; D-lysine + pyruvate -> ? + D-alanine (very low activity) [Arabidopsis thaliana]; D-methionine + pyruvate <=> 4-methylsulfanyl-2-oxobutanoate + D-alanine (D-methionine is the best and preferred substrate) [Arabidopsis thaliana]; D-phenylalanine + pyruvate -> phenylpyruvate + D-alanine (high activity) [Arabidopsis thaliana]; D-serine + pyruvate -> 3-hydroxy-2-oxopropanoate + D-alanine (low activity) [Arabidopsis thaliana]; D-threonine + pyruvate -> 2-oxobutanoate + D-alanine (very low activity) [Arabidopsis thaliana]; D-tryptophan + pyruvate -> 3-indole-2-oxopropanoate + D-alanine (moderate activity) [Arabidopsis thaliana]; D-valine + pyruvate -> 2-oxoisovalerate + D-alanine (low activity) [Arabidopsis thaliana]; substrate specificity of enzyme AtDAT1, no or alomost no activity with D-Pro and D-Tyr, respectively [Arabidopsis thaliana, Arabidopsis thaliana Col-0]
Cofactors: pyridoxal 5'-phosphate [Arabidopsis thaliana]
Function: malfunction (the Arabidopsis accession Landsberg erecta (Ler, A77T/T303S) is defective in metabolizing D-amino acids. Atdat1 loss-of-function mutants and Arabidopsis accessions with defective AtDAT1 alleles are unable to produce the metabolites of D-Met, D-Ala, D-Glu, and L-Met. Germination of seedlings in light and dark leads to enhanced growth inhibition of atdat1 mutants on D-Met. Ethylene measurements reveal an increased D-AA stimulated ethylene production in these mutants. D-Met is preferentially malonylated instead of the ethylene precursor 1-aminocyclopropane-1-carboxylic acid (ACC). This decrease of ACC degradation should then lead to the increase of ethylene production. A reciprocal relation of malonylated methionine and ACC upon D-Met application and significantly more malonyl-methionine is observed in atdat1 mutants. Unexpectedly, the malonyl-ACC levels do not differ between mutants and wild-type. The accession M7323S displays a strongly reduced AtDAT1 transcript level due to a nonsense mutation at the third position of a cysteine codon (TGT) to a stop codon (TGA) at position 248 of the AA sequence (C248STOP)) [Arabidopsis thaliana]; metabolism (AtDAT1 is the central enzyme of plant D-amino acid (D-AA) metabolism) [Arabidopsis thaliana]; physiological function (AtDAT1 is a key enzyme of D-amino acid stimulated ethylene production in Arabidopsis thaliana) [Arabidopsis thaliana]
Localisation: chloroplast [Arabidopsis thaliana]
Source tissue: leaf [Arabidopsis thaliana]; seedling [Arabidopsis thaliana]
Variants: A77T (site-directed mutagenesis, the mutation leads to defects in AA metabolism. The mutation A77T leads to a strong decrease in the production of D-Glu and D-Ala with 2-oxoglutarate or pyruvate as substrates, respectively. Instead, the enzymatic defect of AtDAT1(A77T) is quantitatively similar to that of AtDAT1(Ler)) [Arabidopsis thaliana]; A77T/T303S (naturally occuring mutation in Arabidopsis thaliana accession Ler, sequencing of the genomic locus and the cDNA of AtDAT1 from accession Ler reveals the two missense mutations leading to amino acid exchanges of the protein sequence (A77T and T303S), but solely the A77T amino acid exchange is responsible for the activity loss of AtDAT1(Ler)) [Arabidopsis thaliana]; the accession M7323S displays a strongly reduced AtDAT1 transcript level. When this accession is grown on D-Met supplemented medium, defects in amino acid metabolism are observed similar to those found in accession Ler and the dat1 mutant seedlings. This defect is not just due to the reduced transcription of AtDAT1 in M7323S. Sequencing of the genomic locus and the cDNA of AtDAT1 from M7323S reveals that this gene contains a T->A mutation at genomic position +1259. This leads to a nonsense mutation at the third position of a cysteine codon (TGT) to a stop codon (TGA) at position 248 of the AA sequence (C248STOP) [Arabidopsis thaliana]; T303S (site-directed mutagenesis, the mutant enzyme with the T303S amino acid exchange AtDAT1(T303S) shows an activity comparable to wild-type AtDAT1(Col-0)) [Arabidopsis thaliana]
pH optimum: 8 (assay at) [Arabidopsis thaliana]
Temperature optimum: 37 °C (assay at) [Arabidopsis thaliana]
Cloning: gene DAAT, construction of expression plasmid pENTR-AtDAT1(Col-0), pENTR-AtDAT1(A77T), pENTR-AtDAT1(T303S), and pENTR-AtDAT1(Ler), recombinant expression of C-terminally GST and N-terminally His-tagged wild-type and mutant enzymes in Escherichia coli strain BL21(DE3) RIL. The wild-type and mutant enzymes are transfected into Arabdiospsis thaliana and Nicotianan benthamiana plants via the Agrobacterium tumefaciens strain pMP90-RK GV3101 transfection system, leaf infiltration resulting in insertion lines, SALK_011686 and SALK_111981, denoted as dat1-1 and dat1-2, respectively. Histochemical staining of GUS activity in seedlings and adult plants incubated overnight at 37°C in this buffer containing 1 mM X-Gluc (5-bromo-4-chloro-3-indolyl-beta-D-glucuronic acid) and 0.5 mM K3Fe(CN)6. RT-PCR enzyme expression analysis [Arabidopsis thaliana]
Names used: AtDAT1 [Arabidopsis thaliana]; D-AA transaminase [Arabidopsis thaliana]; DAAT [Arabidopsis thaliana]

Khrenova, M.; Zavyalova, S.; Bezsudnova, E. Molecular mechanism of stereospecificity toward D-leucine of the transaminase from Desulfohalobium retbaense revealed by molecular dynamic simulations (2020), Moscow Univ. Chem. Bull., 75, 167-171 .
Organisms: Desulfohalobium retbaense, Desulfohalobium retbaense ATCC 49708, Desulfohalobium retbaense DSM 5692, Desulfohalobium retbaense HR100, Desulfohalobium retbaense JCM 16813
Protein: Dret_1107 (C8X272) [Desulfohalobium retbaense, Desulfohalobium retbaense ATCC 49708, Desulfohalobium retbaense DSM 5692, Desulfohalobium retbaense HR100, Desulfohalobium retbaense JCM 16813]
Natural substrates and products: D-leucine + 2-oxoglutarate <=> 4-methyl-2-oxopentanoate + D-glutamate [Desulfohalobium retbaense, Desulfohalobium retbaense ATCC 49708, Desulfohalobium retbaense JCM 16813, Desulfohalobium retbaense DSM 5692, Desulfohalobium retbaense HR100]
Substrates and products: comparison of the active sites of Dret with D- and L-leucine in presence of PLP, overview. The absence of the Arg98* residue, that is conservative for the DAATs in the active site of Dret, is presumably compensated by the Arg54* residue, the functional group occupies the same spatial position as the Arg98* functional group in the bsDAAT. This residue forms two stable hydrogen bonds with D-leucine in the enzyme-substrate complex. In the case of L-leucine, only one of the two bonds is preserved, and a new hydrogen bond is formed between the alpha-COO- group of L-leucine and His53*. This leads to the disruption of the structure of the active site and explains the absence of a reaction with L-leucine. The binding of D-leucine by the residues of the active site of Dret promotes efficient transformations of the substrate by the mechanism determined for transaminases [Desulfohalobium retbaense, Desulfohalobium retbaense ATCC 49708, Desulfohalobium retbaense JCM 16813, Desulfohalobium retbaense DSM 5692, Desulfohalobium retbaense HR100]
Cofactors: pyridoxal 5'-phosphate (PLP) [Desulfohalobium retbaense]
Function: evolution (transaminases with the fold type IV of the PLP binding domain vary in substrate specificity and include enzymes specific to both D- and L-amino acids. D-amino acid transaminases (DAATs), branched-chain L-amino acid transaminases (BCATs), and (R)-primary amine specific transaminases ((R)-TA) are distinguished among the enzymes with the fold type IV) [Desulfohalobium retbaense]; molecular mechanism of stereospecificity toward D-leucine of the transaminase from Desulfohalobium retbaense, molecular dynamic simulations, overview. HOmology modeling using the structure of the canonical bsDAAT (PDB ID 3DAA) revealing a series of differences in the structure of the active sites [Desulfohalobium retbaense]
Variants: construction of a synthetic gene coding the transaminase Dret from Desulfohalobium retbaense. The following structures are chosen as the templates for constructing the Dret model: (a) (R)-TA from Nectria haematococca (PDB ID 4CMD) residues 7-44 for the modeling of the N-terminus of Dret (identity of 22%), (b) DAAT from Bacillus sp. YM-1 (bsDAAT, PDB ID 3DAA) residues 45-302 (identity of 26%), (c) BCAT from Geoglobus acetivorans (PDB ID 5E25) residues 302-314 (identity of 28%). The amino acid sequences required for modeling by homology are fitted. Comparing the structure of Dret with the structure of the canonical bsDAAT (PDB ID 3DAA) shows a series of differences in the structure of the active sites [Desulfohalobium retbaense]
Molecular weight: 70000 Da (recombinant enzyme, gel fitration) [Desulfohalobium retbaense]
Cloning: gene Dret_1107, construction of the synthetic gene coding the transaminase Dret from Desulfohalobium retbaense, recombinant expression [Desulfohalobium retbaense]
Names used: DAAT [Desulfohalobium retbaense]; Dret [Desulfohalobium retbaense]; Dret_1107 [Desulfohalobium retbaense]